Graphical Abstract of the proposed signaling scheme
Anxiolytic and Anxiogenic? How the Transcription Factor MEF2 Might Explain the Manifold Behavioral Effects of Oxytocin. Benjamin Jurek, et al. Front Endocrinol (Lausanne). 2020;11:186. PMC7156634, F1

Graphical Abstract of the proposed signaling scheme. Oxytocin binds its receptor, which transactivates different types of calcium channels, leading to calcium influx from the extracellular space. Calcium activates protein kinase C, and subsequent MAPK pathway activation, i.e., MEK1/2-ERK1/2, which translocates to the nucleus and activates the transcription factor CREB. Calcium also activates the calcium-dependent phosphatase calcineurin, which dephosphorylates and therefore activates MEF2. Active MEF2 increases gene transcription of negative regulators of synaptic structures, causing decreased neurite outgrowth, synapse number, and hypoconnectivity between neighboring neurons. As oxytocin receptor positive neurons are located within brain regions of the salience network, MEF2 activity regulates the connectivity within those regions, dampening or increasing the activity in the whole network. Depending on the emotional context of external stimuli, those changes in the salience network can cause alleviating or adverse behavioral responses. The schematic art pieces used in this figure were provided by Servier Medical art (http://servier.com/Powerpoint-image-bank). Servier Medical Art by Servier is licensed under a Creative Commons Attribution 3.0 Unported License.

Candidate Mus musculus genes, from OCR of the figure and alias matching: Oxt, Oxtr, Apk, Amy
